MNXR110866: taurine:(acceptor) oxidoreductase (deaminating)

Reaction: Reduced acceptor (MNXM1102419) + sulfoacetaldehyde (MNXM434) + NH4(+) (MNXM729302) = taurine (MNXM282) + Acceptor (MNXM8975) + H2O (WATER)
Not balanced or not checked.
Compounds:
- Reduced acceptor (MNXM1102419; keggC:C00030)
- sulfoacetaldehyde (MNXM434; chebi:58246), C2H3O4S, charge -1, SMILES O=CCS(=O)(=O)[O-]
- NH4(+) (MNXM729302; chebi:28938), H4N, charge 1, SMILES [H][N+]([H])([H])[H]
- taurine (MNXM282; chebi:507393), C2H7NO3S, charge 0, SMILES [NH3+]CCS(=O)(=O)[O-]
- Acceptor (MNXM8975; keggC:C00028)
- H2O (WATER; mnx:WATER), H2O, charge 0, SMILES [H]O[H]
EC numbers: 1.4.99.2 (taurine dehydrogenase)

The same reaction in each source database:
- KEGG R07167 (taurine:(acceptor) oxidoreductase (deaminating)): Taurine + H2O + Acceptor <=> Sulfoacetaldehyde + Ammonia + Reduced acceptor
